CYREN
Organism: Homo sapiens
Identifier: Q9BWK5
Protein name: Cell cycle regulator of non-homologous end joining

Regulation collected from pathway and interaction resources:
Signalling regulators without a cited paper, each inhibits CYREN: CSF2 [Wang]
Signalling regulators without a cited paper, each activates CYREN: RBM39 [Wang]
FOXP3 (Forkhead box protein P3) regulates transcription of CYREN [HTRIdb; PMID 20554955]

Intercellular roles and location: intracellular